ANKFY1 (ankyrin repeat and FYVE domain containing 1)
Signalling relations curated in SPIKE. Organism: Homo sapiens.

Interacts with: GABARAP [PMID 20562859]